A drug

Properties:
- Formula: C36H66N6O6Tc
- Exact mass: 775.4108
- Mol weight: 776.95

Efficacy:
- Diagnostic aid, Radioactive agent

This drug is Technetium Tc 99m sestamibi (USP).
KEGG drug D01060
Also called: Technetium (99mTc) sestamibi (INN); Cardiolite (TN)

Classification:
- Anatomical Therapeutic Chemical (ATC) classification > V VARIOUS > V09 DIAGNOSTIC RADIOPHARMACEUTICALS > V09G CARDIOVASCULAR SYSTEM > V09GA Technetium (99mTc) compounds > V09GA01 Technetium (99mTc) sestamibi

Comment:
- Diagnostic aid (radiopaque medium, cardiac perfusion)
- ATC code: V09GA01
- Product: D01060<US>

Cross-references:
- CAS: 109581-73-9
- PubChem: 7848123
- NIKKAJI: J2.194.986H
